EC 2.8.4.2, arsenate-mycothiol transferase (SABIO-RK enzyme)
Other names: ArsC1; ArsC2; mycothiol:arsenate S-arsenotransferase; mycothiol:arsenate transferase
Class: Transferases > Transferring sulfur-containing groups > Transferring alkylthio groups

Reactions measured:
- Mycothiol + Arsenate <-> H2O + Arseno-mycothiol